Reaction: 5beta-androstane-3alpha,17beta-diol (MNXM1107823) + NADP(+) (MNXM5) = H(+) (MNXM1) + 3alpha-hydroxy-5beta-androstan-17-one (MNXM732617) + NADPH (MNXM738702)
Mass and charge balanced.

The same reaction in each source database:
- SABIO-RK: H+ + NADPH + 3alpha-Hydroxy-5beta-androstan-17-one = NADP+ + 5beta-Androstane-3alpha,17beta-diol

Names: carbonyl reductase (NADPH); 17beta-estradiol 17-dehydrogenase
EC numbers: 1.1.1; 1.1.1.184 (carbonyl reductase (NADPH)); 1.1.1.62 (17beta-estradiol 17-dehydrogenase)
Source identifiers: SABIO-RK 11636
MetaNetX MNXR130667
